Geraniin
Mus musculus, Comparative Toxicogenomics Database, MeSH C024603

Geraniin results in increased expression of protein:
- Camkk2, Cebpa (PMID 36706894)

Geraniin results in decreased expression of protein:
- Fasn, Pparg (PMID 36706894)

Geraniin results in increased phosphorylation of protein:
- Acaca (PMID 36706894)

Geraniin results in decreased secretion of protein:
- Tnf (PMID 12628509)

Interactions in context:
- STO 609 inhibits the reaction [Geraniin results in increased phosphorylation of ACACA protein] (PMID 36706894)
- Geraniin inhibits the reaction [lipopolysaccharide, E coli O55-B5 results in increased phosphorylation of AKT1 protein] (PMID 27181634)
- STO 609 inhibits the reaction [Geraniin results in increased expression of CAMKK2 protein] (PMID 36706894)
- STO 609 inhibits the reaction [Geraniin results in increased expression of CEBPA protein] (PMID 36706894)
- STO 609 inhibits the reaction [Geraniin results in decreased expression of FASN protein] (PMID 36706894)
- Geraniin promotes the reaction [lipopolysaccharide, E coli O55-B5 results in increased expression of HMOX1 protein] (PMID 27181634)
- Geraniin inhibits the reaction [lipopolysaccharide, E coli O55-B5 results in increased secretion of IL1B protein] (PMID 27181634)
- Geraniin inhibits the reaction [lipopolysaccharide, E coli O55-B5 results in increased secretion of IL6 protein] (PMID 27181634)
- Geraniin promotes the reaction [lipopolysaccharide, E coli O55-B5 affects the localization of NFE2L2 protein] (PMID 27181634)
- Geraniin inhibits the reaction [lipopolysaccharide, E coli O55-B5 results in increased degradation of NFKBIA protein] (PMID 27181634)
- Geraniin inhibits the reaction [lipopolysaccharide, E coli O55-B5 results in increased expression of and results in increased activity of NOS2 protein] (PMID 27181634)
- STO 609 inhibits the reaction [Geraniin results in decreased expression of PPARG protein] (PMID 36706894)
- Geraniin inhibits the reaction [lipopolysaccharide, E coli O55-B5 affects the localization of RELA protein] (PMID 27181634)
- Geraniin inhibits the reaction [lipopolysaccharide, E coli O55-B5 results in increased secretion of TNF protein] (PMID 27181634)

Effects on cell and tissue processes:
- Geraniin results in decreased lipid droplet formation, in 3T3-L1 Cells, Adipocytes (PMID 36706894)
- Geraniin inhibits the reaction [lipopolysaccharide, E coli O55-B5 results in increased nitric oxide biosynthetic process], in Macrophages, Cell Line (PMID 27181634)
- Geraniin inhibits the reaction [lipopolysaccharide, E coli O55-B5 results in increased reactive oxygen species biosynthetic process], in Macrophages, Cell Line (PMID 27181634)
- zinc protoporphyrin inhibits the reaction [Geraniin inhibits the reaction [lipopolysaccharide, E coli O55-B5 results in increased reactive oxygen species biosynthetic process]], in Macrophages, Cell Line (PMID 27181634)
- Geraniin affects triglyceride metabolic process, in 3T3-L1 Cells, Adipocytes (PMID 36706894)
- [Geraniin affects triglyceride metabolic process] which results in decreased abundance of Triglycerides, in 3T3-L1 Cells, Adipocytes (PMID 36706894)
